Organism: Parabacteroides distasonis (strain ATCC 8503 / DSM 20701 / CIP 104284 / JCM 5825 / NCTC 11152)

Member: Cobyric acid synthase, gene cobQ (BDI_1360), UniProt A6LBQ5
  Function: Catalyzes amidations at positions B, D, E, and G on adenosylcobyrinic A,C-diamide. NH(2) groups are provided by glutamine, and one molecule of ATP is hydrogenolyzed for each amidation.
  Evidence for the pathway: by sequence model

Pathway: adenosylcobalamin biosynthesis (cofactor biosynthesis) in Parabacteroides distasonis (strain ATCC 8503 / DSM 20701 / CIP 104284 / JCM 5825 / NCTC 11152).
